Candidate Homo sapiens genes, from OCR of the figure and alias matching: ACY1, CPT2

Caption: Proposed model depicting the mechanism behind Wolbachia-mediated blocking. Flavivirus infection results in FA-CoAs (activated fatty acids) being converted to acyl-carnitines for transport into the mitochondria for β-oxidation. Mitochondrial β-oxidation results in production of ATP (energy that might be redirected to produce novel virions) and acetyl (C2)-CoA (that can be recycled to synthesize longer chain FA-CoA at site of viral replication). Such elevated energetic demands might lead to the accumulation of acyl-carnitines due to mitochondrial overload. Increased levels of acyl-carnitines are important and necessary for efficient virus replication. When Wolbachia is present, acyl-carnitine levels are modulated, driving the metabolic force in the opposite direction. This is likely due to Wolbachia redirecting the energy source for either the production of bacteria-specific lipids or Wolbachia-driven energy production. This immense reduction in acyl-carnitines caused by wMel renders virus replication highly inefficient in the presence of Wolbachia as downstream β-oxidation is dramatically reduced. Black arrows depict the scenario during virus infection, and red arrows depict the pathway altered in the presence of Wolbachia.
Paper: Modulation of acyl-carnitines, the broad mechanism behind Wolbachia-mediated inhibition of medically important flaviviruses in Aedes aegypti. Gayathri Manokaran, et al. Proc Natl Acad Sci U S A. 2020 Sep 29;117(39):24475-24483. PMC7533870, Fig. 6
Pathway figure: Proposed model depicting the mechanism behind Wolbachia-mediated blocking
